MAP4K2 (mitogen-activated protein kinase kinase kinase kinase 2)
Signalling relations curated in SPIKE. Organism: Homo sapiens.

Interacts with: TRAF2 (IP) [PMID 16713569]; MAP3K11 (Y2H) [PMID 17145710]; MAP3K1 (Y2H) [PMID 17145710]